heme b biosynthesis IV (Gram-positive bacteria) (MetaCyc pathway; reactions matched in BKMS-react)

- uroporphyrinogen decarboxylase (EC 4.1.1.37) [Homo sapiens UROD; Mus musculus Urod; Saccharomyces cerevisiae S288C HEM12; Escherichia coli K-12 hemE; Arabidopsis thaliana HEME1, HEME2; Bacillus subtilis subsp. subtilis str. 168 hemE]: uroporphyrinogen III = coproporphyrinogen III + 4 CO2
   note: natural substrates
   ids: KEGG R03197; MetaCyc UROGENDECARBOX-RXN; BRENDA BR296
- coproporphyrin ferrochelatase (EC 4.99.1.9) [Bacillus subtilis subsp. subtilis str. 168 cpfC]: Fe-coproporphyrin III + 2 H+ = coproporphyrin III + Fe2+
   note: natural substrates
   ids: MetaCyc RXN-17518; BRENDA BR51722
- hydrogen peroxide-dependent heme synthase (EC 1.3.98.5) [Bacillus subtilis subsp. subtilis str. 168 chdC]; no enzyme assigned: Fe-coproporphyrin III + H2O2 = harderoheme III + CO2 + 2 H2O
   note: natural substrates
   ids: MetaCyc RXN-19755; BRENDA BR52579
- coproporphyrinogen III oxidase (coproporphyrin-forming) (EC 1.3.3.15) [Bacillus subtilis subsp. subtilis str. 168 cgoX]; protoporphyrinogen oxidase (EC 1.3.3.4) [Homo sapiens PPOX; Mus musculus Ppox; Saccharomyces cerevisiae S288C HEM14; Arabidopsis thaliana PPOX2, PPOX1]: coproporphyrinogen III + 3 O2 = coproporphyrin III + 3 H2O2
   note: multi-step reaction; natural substrates, multi-step reaction
   ids: KEGG R04178; MetaCyc RXN-17517; SABIO-RK 13675; BRENDA BR51650
- no enzyme assigned; hydrogen peroxide-dependent heme synthase (EC 1.3.98.5) [Bacillus subtilis subsp. subtilis str. 168 chdC]: harderoheme III + H2O2 = protoheme + CO2 + 2 H2O
   note: natural substrates
   ids: MetaCyc RXN-19756; BRENDA BR52580
Gene names in square brackets are Swiss-Prot proteins with that EC number.